MNXR185963: tetramethylammonium--corrinoid protein Co-methyltransferase

Reaction: trimethylamine = a [Co(I) tetramethylammonium-specific corrinoid protein] + tetramethylammonium
Not balanced or not checked.
Compounds:
- trimethylamine (MNXM1094294; chebi:58389), C3H10N, charge 1, SMILES C[NH+](C)C
- a [Co(I) tetramethylammonium-specific corrinoid protein] (MNXM12293; metacycM:MtqC-Proteins), C54H79CoN14O9*2, charge 0, SMILES [*]N[C@@H](CC1=CNC=[N+]1[Co-4]123N4C5=C(C)C6=[N+]1C(=CC1=[N+]2C(=C(C)C2=[N+]3[C@@](C)([C@H]4[C@H](CC(N)=O)[C@@]5(C)CCC(=O)NC[C@@H](C)O)[C@@](C)(CC(N)=O)[C@@H]2CCC(N)=O)[C@@](C)(CC(N)=O)[C@@H]1CCC(N)=O)C(C)(C)[C@@H]6CCC(N)=O)C([*])=O
- tetramethylammonium (MNXM22029; chebi:46020), C4H12N, charge 1, SMILES C[N+](C)(C)C
EC numbers: 2.1.1.252 (tetramethylammonium--corrinoid protein Co-methyltransferase)

The same reaction in each source database:
- ModelSEED rxn44844: H+ + artilacer + MtqC-Proteins = (CH3)3N
